RNU6ATAC18P (Homo sapiens): relations recorded in Comparative Toxicogenomics Database

RNU6ATAC18P is affected by S-(1,2-dichlorovinyl)-L-cysteine [PMID 35811015]; herbicide [PMID 28711546]; lipopolysaccharide [PMID 35811015].